Pathway figure: Pathway enrichment for the 69 proteins significantly less abundant in DKO cerebral cortices
Paper: Reduction in Synaptic Vesicle Protein Abundance but Increased Amounts of Nsg2 and Lpcat1 in Cerebral Cortices Without the Endosomal SNARE Proteins Vti1a and Vti1b. Julia Gottschalk, et al. Proteomics. 2026 Mar 20;26(5). PMC13106906, F4
Automatic matches of the figure's words to Homo sapiens gene names (unchecked): AFP, AHSG, TTR, PFDN1, GPRIN1, RTN1, ACOT7, GLG1, ATXN2, WDR47, CHL1, ALB, PIP5K1C, CSNK1D, LNPK, ATP6V1F, RBM3, YWHAG, EDC3, SNAP91, SYT1, VAT1, MAPT, REEP2, BIN1, TUBB2A, SYN1, SYN2, NAPB, PACSIN1, NCALD, ACTC1, TUBB4A, MAP1A, GIT1, DNM1, COPG1, ARCN1, SNCB, INA, NSDHL, SPTAN1, GAP43, MVD, PTPRZ1, SPTBN1, L1CAM, NCAN, ATP1A3, CADM2, FDPS, ANK2, AKAP12, TNC, CSPG5, CADM1, ATP1B1, NRCAM, H3C2, CTNND2, VCAN
Automatic matches of the figure's words to Mus musculus gene names (unchecked): Afp, Ahsg, Ttr, Pfdn1, Gprin1, Rtn1, Acot7, Glg1, Ckmt1, Atxn2, Wdr47, Chl1, Alb, Pip5k1c, Trf, Csnk1d, Lnpk, Atp6v1f, Rbm3, Ywhag, Edc3, Snap91, Syt1, Vat1, Mapt, Reep2, Bin1, Tubb2a, Syn1, Syn2, Napb, Pacsin1, Ncald, Actc1, Tubb4a, Map1a, Git1, Dnm1, Copg1, Arcn1, Sncb, Ina, Nsdhl, Sptan1, Gap43, Mvd, Cyp51, Ptprz1, Sptbn1, L1cam, Ncan, Atp1a3, Cadm2, Fdps, H3f3a, Ank2, Akap12, Tnc, Cspg5, Cadm1, Atp1b1, Nrcam, H3f3b, H3c2, Ctnnd2, Vcan

Caption: Pathway enrichment for the 69 proteins significantly less abundant in DKO cerebral cortices. Top: STRING functional protein association network. Bottom: terms highly enriched in GO and reactome pathways. The thickness of connecting lines indicates the strength of data support for an association
